Organism: Bacillus subtilis 168
Source: SubtiWiki functional category

Genes and their functions:
- gbsA (BSU_31060): osmoprotection
   product: glycine betaine-aldehyde dehydrogenase
   EC: 1.2.1.8
   reaction: betaine aldehyde + H2O + NAD+ => betaine + 2 H+ + NADH (according to UniProt)
- gbsB (BSU_31050): osmoprotection
   product: choline dehydrogenase (FAD-dependent)
   EC: 1.1.1.1
   reaction: choline + NAD+ => betaine aldehyde + H+ + NADH (according to UniProt)
   cofactors: FAD
- gbsR (BSU_31070): regulation of osmoprotection
   product: transcription repressor
   reaction: sensing of choline and arsenocholine [PMID 29159878, 22408163]; control of the gbsA-gbsB and opuBA-opuBB-opuBC-opuBD operons [PMID 22408163]
   effectors: binds the inducer choline with an apparent K(D) of approximately 165 µM[PMID 22408163]; binds the inducer arsenocholine with an apparent K(D) of approximately 2.1 mM [PMID 29159878]
- ktrA (BSU_31090): potassium uptake
   product: high affinity potassium channel ktrA-ktrB, peripheric membrane component
   reaction: high-affinity uptake of K+ (in complex with ktrB)
   cofactors: Mg2+ (cofactor in the nucleotide-dependent activation of ktrA-ktrB by binding at the intra-dimer ktrA interface site) [PMID 31868587]; Na+, binds at the ATP-ktrA intra-dimer interface, stabilizes the ATP-bound ktrA-ktrB complex and enhances K+ flux activity [PMID 38719864]
   effectors: binds ADP and ATP [PMID 26771197]; activity is inhibited upon binding of c-di-AMP [PMID 30753894, 31061098]; Na+ binding at the ATP-ktrA intra-dimer interface stabilizes the ATP-bound ktrA-ktrB complex and enhances K+ flux activity [PMID 38719864]
   kinetics: the ktrA-ktrB channel has a high affinity for potassium, this is determined by ktrB [PMID 30753894]
   localization: peripheral membrane protein [PMID 12562800]
- ktrB (BSU_31100): potassium uptake
   product: high affinity potassium channel ktrA-ktrB, integral membrane subunit
   reaction: uptake of potassium
   kinetics: the ktrA-ktrB channel has a high affinity for potassium,this is determined by ktrB [PMID 30753894]
- ktrC (BSU_14510): potassium uptake
   product: glutamate-controlled potassium channel ktrC-ktrD, peripheric membrane component
   effectors: binds ADP and ATP [PMID 30753894]; the protein binds c-di-AMP, KD = 30 nM, this results in inhibition of potassium uptake [PMID 30753894]; the affinity of ktrC-ktrD for potassium is strongly increased in the presence of glutamate [PMID 32253343]
   kinetics: the ktrC-KtrD channel has a low affinity for potassium, this is determined by ktrD [PMID 30753894]; the affinity of ktrC-ktrD for potassium is strongly increased in the presence of glutamate (from 0.278 mM to 0.17 mM) [PMID 32253343]
   localization: peripheral membrane protein [PMID 12562800]
- ktrD (BSU_13500): potassium uptake
   product: glutamate-controlled potassium channel ktrC-ktrD, integral membrane subunit
   reaction: uptake of potassium
   effectors: the affinity of ktrC-ktrD for potassium is strongly increased in the presence of glutamate [PMID 32253343]
   kinetics: the ktrC-KtrD channel has a low affinity for potassium,this is determined by KtrD [PMID 30753894]; the affinity of ktrC-ktrD for potassium is strongly increased in the presence of glutamate (the KD for potassium is decreased from 0.278 mM to 0.017 mM) [PMID 32253343]
   localization: integral membrane protein [PMID 12562800]
- opcR (BSU_33840): regulation of choline uptake
   product: transcription repressor
   reaction: transcriptional repression of the opuBA-opuBB-opuBC-opuBD and opuCA-opuCB-opuCC-opuCD operons [PMID 23960087]
- opuAA (BSU_02980): compatible solute transport
   product: glycine betaine and arsenobetaine ABC transporter (ATP-binding protein)
   EC: 3.6.3.32
   reaction: uptake of glycine betaine and arsenobetaine [PMID 29159878]; uptake of dimethylglycine [PMID 24561588]; ATP + H2O + quaternary ammonium => ADP + H+ + phosphate + quaternary ammonium (according to UniProt)
   localization: associated to the membrane (via opuAB) [PMID 10092453]
- opuAB (BSU_02990): compatible solute transport
   product: glycine betaine and arsenobetaine ABC transporter (permease)
   reaction: uptake of glycine betaine and arsenobetaine [PMID 29159878]; uptake of dimethylglycine [PMID 24561588]
   localization: cell membrane [PMID 10092453, 18763711]
- opuAC (BSU_03000): compatible solute transport
   product: glycine betaine and arsenobetaine ABC transporter (binding protein)
   reaction: binding for subsequent uptake of glycine betaine and arsenobetaine [PMID 29159878, 24561588]; binding for subsequent uptake of dimethylglycine [PMID 24561588]
   localization: associated to the membrane (via opuAB) [PMID 10092453]
- opuBA (BSU_33730): compatible solute transport
   product: choline and arsenocholine ABC transporter (ATP-binding protein)
   reaction: uptake of choline and arsenocholine [PMID 29159878]
   localization: associated to the membrane (via opuBB-opuBD) [PMID 10092453]
- opuBB (BSU_33720): compatible solute transport
   product: choline and arsenocholine ABC transporter (membrane protein)
   reaction: uptake of choline and arsenocholine [PMID 29159878]
   localization: cell membrane [PMID 10092453]
- opuBC (BSU_33710): compatible solute transport
   product: choline and arsenocholine ABC transporter (binding protein)
   reaction: uptake of choline and arsenocholine [PMID 29159878]
   localization: associated to the membrane (via opuBB-opuBD) [PMID 10092453]; lipoprotein [PMID 10216873]
- opuBD (BSU_33700): compatible solute transport
   product: choline and arsenocholine ABC transporter (membrane protein)
   reaction: uptake of choline and arsenocholine [PMID 29159878]
   localization: cell membrane [PMID 10092453]
- opuCA (BSU_33830): compatible solute transport
   product: glycine betaine/carnitine/choline/arsenobetaine/arsenocholine ABC transporter (ATP-binding protein)
   reaction: uptake of glycine betaine, arsenocholine and arsenobetaine [PMID 29159878]
   effectors: binds c-di-AMP, which likely inhibits uptake activity [PMID 31061098]
   localization: associated to the membrane (via opuCB-opuCD) [PMID 10092453, 18763711]
- opuCB (BSU_33820): compatible solute transport
   product: glycine betaine/carnitine/choline/arsenobetaine/arsenocholine ABC transporter
   reaction: uptake of glycine betaine, arsenocholine and arsenobetaine [PMID 29159878]
   localization: cell membrane [PMID 10092453]
- opuCC (BSU_33810): compatible solute transport
   product: glycine betaine/carnitine/choline/arsenobetaine/arsenocholine ABC transporter (binding protein)
   reaction: uptake of glycine betaine, arsenocholine and arsenobetaine [PMID 29159878]
   localization: associated to the membrane (via opuCB-opuCD) [PMID 10092453]; lipoprotein [PMID 10216873]
- opuCD (BSU_33800): compatible solute transport
   product: glycine betaine/carnitine/choline/arsenobetaine/arsenocholine ABC transporter
   reaction: uptake of glycine betaine, arsenocholine and arsenobetaine [PMID 29159878]
   localization: cell membrane [PMID 10092453]
- opuD (BSU_30070): compatible solute transport
   product: glycine betaine transporter
   reaction: uptake of glycine betaine and arsenobetaine [PMID 29159878]
   localization: cell membrane (according to UniProt)
- opuE (BSU_06660): compatible solute transport
   product: proline transporter
   localization: cell membrane (according to UniProt)
- papA (BSU_24460): degradation of proline-containing peptides
   product: Xaa-Pro amino-peptidase
   EC: 3.4.11.9
   localization: cytoplasm (according to Swiss-Prot)
- papB (BSU_13860): degradation of proline-containing peptides
   product: Xaa-Pro amino-peptidase
   EC: 3.4.11.9
- proA (BSU_13130): biosynthesis of proline
   product: glutamate-5-semialdehyde dehydrogenase
   EC: 1.2.1.41
   reaction: L-glutamate 5-semialdehyde + NADP+ + phosphate => H+ + L-glutamyl 5-phosphate + NADPH (according to UniProt)
   localization: cytoplasm (according to Swiss-Prot)
- proH (BSU_18480): osmoadaptive de novo production of proline
   product: pyrroline-5-carboxylate reductase
   EC: 1.5.1.2
   reaction: 1-pyrroline-5-carboxylate + NAD(P)H + H+ => L-proline + NAD(P)+ [PMID 28824574]
   cofactors: NADPH [PMID 28824574]
   effectors: feedback-inhibited by proline [PMID 28824574]
   localization: cytoplasm (according to Swiss-Prot)
- proJ (BSU_18470): osmoadaptive de novo production of proline
   product: glutamate 5-kinase
   EC: 2.7.2.11
   reaction: ATP + L-glutamate => ADP + L-glutamyl 5-phosphate (according to UniProt)
- yocM (BSU_19260): unknown

This is the category Coping with hyper-osmotic stress

Parent categories: Lifestyles > Coping with stress
